Text mining of the figure suggests these Homo sapiens genes: COPD, FOXO3, UCP2, NQO1

Caption: Multiple oxidative stress factors induce pneumonia and AMPK-Nrf2 pathway inhibits pulmonary ROS accumulation. Pulmonary ROS accumulation mainly caused by pulmonary lesions and endocrine/metabolic disorders. Trigger factors include chronic inflammation response induced by damage of pulmonary cells (alveolar epithelial cells, alveolar cells, lung fibroblasts, and others) and infiltration of immune cells in the lungs, as well as the impaired redox homeostasis induced by metabolic disease-related insulin resistance, adipocytes accumulation, and mitochondrial dysfunction. Accumulated ROS can cause damage to the immune system and colonization of pathogens, both of which increase pulmonary susceptibility and cause pneumonia. Meanwhile, ROS can also trigger several antioxidant pathways regulated by AMPK. Among them, the antioxidant effect of AMPK-Nrf2-AREs plays a key role. The activation of this pathway can inhibit the accumulation of ROS in the lungs to prevent or alleviate pneumonia.
Paper: The Implication of Oxidative Stress and AMPK-Nrf2 Antioxidative Signaling in Pneumonia Pathogenesis. Weitong Xu, et al. Front Endocrinol (Lausanne). 2020;11:400. PMC7311749, F1
Pathway figure: Multiple oxidative stress factors induce pneumonia and AMPK-Nrf2 pathway inhibits pulmonary ROS accumulation
